SynGO synapse annotation of Epha4
GO-CAM causal activity model. Organism: Mus musculus.
Rationale: Areas of interest: latero-ventral hippocampus (CA1 radiatum and CA3 lucidum-radiatum), the deep layers (V-VI) of the primary motor cortex Using electron micrographs, EphA4 was detected with anti-EphA4 immunoperoxidase labeling in the adult mouse hippocampus within axon terminals and dendritic spines. Some dendritic shafts were occasionally labeled in the mouse hippocampus. No immunoperoxidase staining was found in EphA4 KO mice. Using pre-embedding immunogold labeling in electron micrographs of CA1, anti-EphA4 silver-intensified immunogold particles (SIGPs) were significantly concentrated in axon terminals (plasma membrane and vesicles). Fig 3. On Western Blots, EphA4 is detected in presynaptic active zone fractions from purified synaptosomes that are positive for SNAP25 and synaptophysin (and negative for PSD95 and GluR2/3) Fig 4. EphA4 is preferentially detected in axon terminals and dendritic spines in area CA3 of hippocampus, using immunoperoxidase staining in EM. Fig 5 and quantification in Fig 6. EphA4 is preferentially detected in axon terminals in area CA1 of hippocampus, using pre-embedding immunogold labeling in EM. Fig 7 and quantification in Fig 8. At the organelle level using pre-embedding immunogold labeling in EM, EphA4 is detected: at vesicles, plasma membrane, and other (core of the profiles but not clearly attributable to specific organelles) of axon terminals in area CA1 of hippocampus; majority at vesicles, but also at plasma membrane and other in CA3 and motor cortex. 2017/6/2017 Pim - "integral component .." inferred from transmembrane topology of EphB2.. Experimental description: The electron microscopic analysis was carried out on brain tissue from one EphA4 KO (EphA4-/-), one wild-type littermate (EphA4+/+) (Dottori et al. 1998) and 4 C57BL/6 adult male mice.

Annotated activities:
1. activity of Epha4 [cell fractionation, electron microscopy, immunodetection assay, qualitative western immunoblotting: PMID 18410519]
   occurs in: presynaptic membrane (part of glutamatergic synapse (part of neocortex)) [PMID 18410519]
2. activity of Epha4 [cell fractionation, electron microscopy, immunodetection assay, qualitative western immunoblotting: PMID 18410519]
   occurs in: presynaptic membrane (part of glutamatergic synapse (part of hippocampal formation)) [PMID 18410519]
3. activity of Epha4 [cell fractionation, electron microscopy, immunodetection assay, qualitative western immunoblotting: PMID 18410519]
   occurs in: presynaptic membrane (part of Schaffer collateral - CA1 synapse) [PMID 18410519]
4. activity of Epha4 [cell fractionation, electron microscopy, immunodetection assay, qualitative western immunoblotting: PMID 18410519]
   occurs in: presynaptic membrane (part of glutamatergic synapse (part of dorsal plus ventral thalamus)) [PMID 18410519]

Gene products: Epha4